Hras
Organism: Mus musculus
Protein name: GTPase HRas

Ligands in cell-cell communication lists:
- Agtr1b (Type-1 angiotensin II receptor B): listed by Baccin 2020, OmniPath ligrecextra; membrane ligand; curators' verdict: not expressed; PMID 8753867
- Tlr9 (Toll-like receptor 9): listed by Baccin 2020, OmniPath ligrecextra; most lists have ligand and receptor the other way round; membrane ligand; curators' verdict: not expressed; PMID 12867418
- Agtr1a (Type-1 angiotensin II receptor A): listed by OmniPath ligrecextra; PMID 8753867